Organism: Granulibacter bethesdensis (strain ATCC BAA-1260 / CGDNIH1)

Sub-pathway: (S)-tetrahydrodipicolinate from L-aspartate
Step 4 of 4: 4-hydroxy-tetrahydrodipicolinate reductase, gene dapB (GbCGDNIH1_2408), UniProt Q0BPE6, EC 1.17.1.8
  (S)-2,3,4,5-tetrahydrodipicolinate + NAD(+) + H2O = (2S,4S)-4-hydroxy-2,3,4,5-tetrahydrodipicolinate + NADH + H(+) [RHEA:35323]
  (S)-2,3,4,5-tetrahydrodipicolinate + NADP(+) + H2O = (2S,4S)-4-hydroxy-2,3,4,5-tetrahydrodipicolinate + NADPH + H(+) [RHEA:35331]
  Location: Cytoplasm
  Evidence for the pathway: by sequence model

Sub-pathway: LL-2,6-diaminopimelate from (S)-tetrahydrodipicolinate (succinylase route)
Step 1 of 3: 2,3,4,5-tetrahydropyridine-2,6-dicarboxylate N-succinyltransferase, gene dapD (GbCGDNIH1_0686), UniProt Q0BUB8, EC 2.3.1.117
  (S)-2,3,4,5-tetrahydrodipicolinate + succinyl-CoA + H2O = (S)-2-succinylamino-6-oxoheptanedioate + CoA [RHEA:17325]
  Location: Cytoplasm
  Evidence for the pathway: by sequence model
Step 3 of 3: Succinyl-diaminopimelate desuccinylase, gene dapE (GbCGDNIH1_0687), UniProt Q0BUB7, EC 3.5.1.18
  N-succinyl-(2S,6S)-2,6-diaminopimelate + H2O = (2S,6S)-2,6-diaminopimelate + succinate [RHEA:22608]
  Cofactors: Zn(2+), Co(2+)
  Function: Catalyzes the hydrolysis of N-succinyl-L,L-diaminopimelic acid (SDAP), forming succinate and LL-2,6-diaminopimelate (DAP), an intermediate involved in the bacterial biosynthesis of lysine and meso-diaminopimelic acid, an essential component of bacterial cell walls.
  Evidence for the pathway: by sequence model

Sub-pathway: DL-2,6-diaminopimelate from LL-2,6-diaminopimelate
Step 1 of 1: Diaminopimelate epimerase, gene dapF (GbCGDNIH1_1500), UniProt Q0BS04, EC 5.1.1.7
  (2S,6S)-2,6-diaminopimelate = meso-2,6-diaminopimelate [RHEA:15393]
  Location: Cytoplasm
  Function: Catalyzes the stereoinversion of LL-2,6-diaminopimelate (L,L-DAP) to meso-diaminopimelate (meso-DAP), a precursor of L-lysine and an essential component of the bacterial peptidoglycan.
  Evidence for the pathway: by sequence model

Pathway: L-lysine biosynthesis via DAP pathway (amino-acid biosynthesis) in Granulibacter bethesdensis (strain ATCC BAA-1260 / CGDNIH1).
